WNK2: pathway-derived functional interactions
Reactome functional interaction network. Organism: Homo sapiens.

- WNK2 acts on [activation] NEDD4L, RAF1, RPS27A, SCNN1A, SCNN1B, SCNN1D, SCNN1G, SGK1, SGK2, SGK3, TSC22D3, UBA52, UBB, UBC, WWP1.